YGR067C (SGD:S000003299)
Organism: Saccharomyces cerevisiae S288C
Type: Gene Ontology causal activity model

Annotated activities:
- YGR067C has no recorded biological process [GO_REF:0000015]
- YGR067C has sequence-specific DNA binding [PMID 19111667]
- YGR067C has zinc ion binding [PMID 30358795]
Other statements:
- YGR067C has no recorded location [GO_REF:0000015]